EC 6.1.1.15: proline-tRNA ligase (BRENDA) (part 5 of 6)
Reaction: ATP + L-proline + tRNAPro = AMP + diphosphate + L-prolyl-tRNAPro

Subunits:
- 5SrRNA is probably present as a 5SrRNA-L5 protein complex in the macromolucular aminoacyl-tRNA synthetase complexes in rat liver; Rattus norvegicus [Ogata 1991]
- comparison of the overall enzyme structure and binding mode of ATP and prolyl-adenylate with those of the archael/eukaryote-type ProRS from Thermus thermophilus, cognate and noncognate adenylate analogue complexes, overview; Rhodopseudomonas palustris [Crepin 2006]
- comparison of the overall enzyme structure and binding mode of ATP and prolyl-adenylate with those of the archael/eukaryote-type ProRS from Thermus thermophilus, overview; Enterococcus faecalis [Crepin 2006]
- enzyme forms binary complex with aminoacyl-tRNA synthetase like protein YbaK and ternary complexes with YbaK and tRNA. Specificity of trans-editing by YbaK is ensured through formation of complexes; Haemophilus influenzae [An 2005]
- enzyme in vivo interacts with leucyl-tRNA synthetase, increasing its catalytic efficiency 5fold; Methanothermobacter thermautotrophicus [Praetorius-Ibba 2005]
- glutamyl-prolyl-tRNA synthetase is a component of the interferon gamma-activated inhibitor of translation complex; Homo sapiens [Sampath 2004]
- multienzyme complex organization and structure by visualization of immunologically stained sites; Oryctolagus cuniculus [Norcum 1999]
- the enzyme is part of a multi-tRNA synthetase complex (MSC); Homo sapiens, Mus musculus [Lee 2016a]
- the enzyme possess motifs for a catalytic, an anti-codon binding and a tRNA editing activity, similar to the ones found in the canonical prolyl-tRNA synthetase of Escherichia coli and Mycobacterium tuberculosis; Mycolicibacterium smegmatis [Ravishankar 2016]
- the human EPRS consists of four major domains: an N-terminal elongation factor-1Bgamma-like domain, an ERS catalytic domain, a 300 amino acid linker domain containing three tandem WHEP domains, and a C-terminal PRS catalytic domain; Homo sapiens [Jia 2008]
- the largest subunit (MW 150000, by SDS-PAGE) of the mammalian high-MW complex may be a bifunctional protein exhibiting both glutamyl-tRNA synthetase and prolyl-tRNA synthetase activities; Mammalia [Kerjan 1992]
- x * 58000, SDS-PAGE; Plasmodium falciparum [Jain 2014]
- dimer (2 * 53300, calcultaed); Methanocaldococcus jannaschii [Ambrogelly 2005]
- dimer (2 * 55700, calculated); Methanothermobacter thermautotrophicus [Ambrogelly 2005]
- dimer (2 * 60000, SDS-PAGE); Rattus norvegicus [Ting 1992]
- dimer (2 * 62000, SDS-PAGE); Thermus aquaticus [Rivera 1984]
- dimer (bifunctional enzyme); Oryctolagus cuniculus [Norcum 1999]
- More enzyme is part of a high molecular mass aminoacyl-tRNA synthetase complex, which has a coherent structure that can be visualized by electron microscopy; Mus musculus [Norcum 1989]

Molecular weight:
- 105000 Da (gel filtration); Methanocaldococcus jannaschii [Ambrogelly 2005]
- 113000 Da (gel filtration); Methanothermobacter thermautotrophicus [Ambrogelly 2005]
- 127000 Da (gel filtration); Thermus aquaticus [Rivera 1984]
- 133000 Da (free form, gel filtration); Rattus norvegicus [Ting 1992]
- 155000 Da (cytoplasmic, gel filtration); Bos taurus [Walker 1983]
- 162000 Da (mitochondrial, gel filtration); Bos taurus [Walker 1983]
- 172000 Da; Homo sapiens [Jia 2008]
- 53300 Da (2 * 53300, calcultaed); Methanocaldococcus jannaschii [Ambrogelly 2005]
- 55700 Da (2 * 55700, calculated); Methanothermobacter thermautotrophicus [Ambrogelly 2005]
- 60000 Da (2 * 60000, SDS-PAGE); Rattus norvegicus [Ting 1992]
- 62000 Da (2 * 62000, SDS-PAGE); Thermus aquaticus [Rivera 1984]

pH optimum:
- 7 (Escherichia coli tRNAPro); Thermus aquaticus [Rivera 1984]
- 7 (aminoacylation assay at); Methanocaldococcus jannaschii [Ambrogelly 2002]
- 7 (assay at); Methanocaldococcus jannaschii, Methanococcus maripaludis, Saccharomyces cerevisiae, Methanothermobacter thermautotrophicus, Escherichia coli, Homo sapiens [Stathopoulos 2001a, Stathopoulos 2001b, Hati 2006, Splan 2008, Lipman 2002a]
- 7.2 (ATP-diphosphate exchange assay at); Methanocaldococcus jannaschii [Ambrogelly 2002]
- 7.2 (assay at); Thermus thermophilus, Escherichia coli, Saccharomyces cerevisiae, Methanothermobacter thermautotrophicus, Rhodopseudomonas palustris, Acetoanaerobium sticklandii, Methanocaldococcus jannaschii, Deinococcus radiodurans, Borreliella burgdorferi, Aquifex aeolicus, Magnetospirillum magnetotacticum, Novosphingobium aromaticivorans, Cytophaga hutchinsonii [Ahel 2002]
- 7.5 (assay at); Cricetulus griseus, Methanothermobacter thermautotrophicus, Methanocaldococcus jannaschii, Deinococcus radiodurans, Homo sapiens, Mus musculus [Nathanson 2000, Kamtekar 2003, Praetorius-Ibba 2007, Zhang 2006, Lee 2016a]
- 7.5-7.8 (ATP-diphosphate exchange); Phaseolus vulgaris, Ranunculus bulbosus [Norris 1972]
- 7.6-7.9 (ATP-diphosphate exchange); Hemerocallis fulva [Norris 1972]
- 7.9; Phaseolus vulgaris [Peterson 1965]
- 7.9-8.3 (ATP-diphosphate exchange); Beta vulgaris [Norris 1972]
- 8.4; Polygonatum multiflorum [Peterson 1965]
- 8.4-8.7 (ATP-diphosphate exchange); Convallaria majalis [Norris 1972]
- 8.4-8.8 (ATP-diphosphate exchange); Polygonatum multiflorum [Norris 1972]
- 8.8-9.2 (ATP-diphosphate exchange); Parkinsonia aculeata [Norris 1972]
- 9-9.4 (ATP-diphosphate exchange); Delonix regia [Norris 1972]

pH range:
- 6-9 (pH 6.0: about 30% of maximal activity, pH 9.0: about 40% of maximal activity); Thermus aquaticus [Rivera 1984]
- 6.8-7.6 (variation of the pH in this range has little effect on activity); Escherichia coli [Norton 1964]

Temperature optimum:
- 22 °C (assay at room temperature); Methanothermobacter thermautotrophicus, Homo sapiens [Praetorius-Ibba 2007, An 2008]
- 35 °C (assay at); Methanothermobacter thermautotrophicus, Methanocaldococcus jannaschii [Kamtekar 2003]
- 37 °C (assay at); Cricetulus griseus, Escherichia coli, Homo sapiens, Saccharomyces cerevisiae, Rhodopseudomonas palustris, Acetoanaerobium sticklandii, Deinococcus radiodurans, Borreliella burgdorferi, Magnetospirillum magnetotacticum, Novosphingobium aromaticivorans, Cytophaga hutchinsonii, Methanococcus maripaludis, Methanothermobacter thermautotrophicus, Methanocaldococcus jannaschii, Mus musculus [Nathanson 2000, Beuning 2001, Ahel 2002, Stathopoulos 2001b, Hati 2006, Zhang 2006, Splan 2008, Lee 2016a]
- 50 °C (assay at); Methanocaldococcus jannaschii [Ambrogelly 2002]
- 60 °C (assay at); Methanocaldococcus jannaschii, Thermus thermophilus, Methanothermobacter thermautotrophicus, Aquifex aeolicus [Beuning 2001, Ahel 2002]
- 65 °C (assay at); Methanocaldococcus jannaschii [Lipman 2002a]
- 70 °C (assay at); Methanocaldococcus jannaschii, Thermus thermophilus [Stathopoulos 2001a, Feng 2002]

Temperature range:
- even at 85°C the enzyme retains its specificity towards its cognate substrate; Thermus aquaticus [Rivera 1984]

pH stability:
- 6-7.8 (90°C, 30 min, enzyme contains considerable activity, no activity retained after exposure to 95°C); Thermus aquaticus [Rivera 1984]

Thermal stability:
- ATP, Pro and several Pro analogues prevent inactivation at 0°C; Phaseolus vulgaris, Delonix regia [Norris 1974]
- Pro or ATP markedly stabilizes against heat inactivation; Delonix regia [Norris 1973b]
- above 60°C, little protection by bovine serum albumin and glycerol; Phaseolus vulgaris [Norris 1973b]
- at pH 6.5, 0.01 mM Mg2+ stabilizes against thermal inactivation; Delonix regia [Norris 1973b]
- at pH 8, in absence of Mg2+, ATP does not protect against thermal inactivation; Phaseolus vulgaris, Delonix regia [Norris 1973b]
- bovine serum albumin and glycerol partially protect against thermal denaturation at 45°C and 50°C respectively; Phaseolus vulgaris, Delonix regia [Norris 1973b]
- furan and tetrahydrothiophen, protect only in presence of ATP against thermal inactivation; Phaseolus vulgaris, Delonix regia [Norris 1973b]
- inclusion of a polyol together with the sulfhydryl-reducing reagent appears to synergistically enhance the stability on storage at 2°C; Phaseolus vulgaris, Delonix regia [Norris 1974]
- mercaptoethanol or DTT stabilizes against heat inactivation; Delonix regia [Norris 1973b]
- several analogues of Pro protect against thermal inactivation; Phaseolus vulgaris, Delonix regia [Norris 1973b]
- the enzyme from a number of higher plants that producing azetidine -2-carboxylic acid (A2C) is more rapidly inactivated in the cold than the enzyme from plants which do not contain A2C; Phaseolus vulgaris, Delonix regia [Norris 1974]
- 2 °C (complete loss of activity after 30 min, in absence of glycerol and mercaptoethanol); Phaseolus vulgaris, Delonix regia [Norris 1974]
- 25 °C (50% loss of ATP-diphosphate exchange activity after 5 min, without stabilizing reagent); Delonix regia, Parkinsonia aculeata [Norris 1972]
- 50 °C (melting temperature of the apoprotein); Plasmodium falciparum [Jain 2014]
- 51 °C (50% loss of ATP-diphosphate exchange activity after 5 min, without stabilizing reagent); Ranunculus bulbosus [Norris 1972]
- 53.7 °C (melting temperature); Homo sapiens [Adachi 2017]
- 55 °C (50% loss of ATP-diphosphate exchange activity after 5 min, in presence of 0.002 mM ATP); Parkinsonia aculeata [Norris 1972]
- 56 °C (50% loss of ATP-diphosphate exchange activity after 5 min, in presence of 0.002 mM ATP); Delonix regia [Norris 1972]
- 58 °C (50% loss of ATP-diphosphate exchange activity after 5 min, in presence of 0.02 mM Pro); Parkinsonia aculeata [Norris 1972]
- 59 °C (50% loss of ATP-diphosphate exchange activity after 5 min, in presence of 0.02 mM Pro); Delonix regia [Norris 1972]
- 62 °C (50% loss of activity after 5 min in Tris-HCl buffer); Phaseolus vulgaris [Peterson 1965]
- 65 °C (50% loss of ATP-diphosphate exchange activity after 5 min, without stabilizing reagent); Phaseolus vulgaris [Norris 1972]
- 67 °C (50% loss of ATP-diphosphate exchange activity after 5 min, in presence of 0.002 mM ATP + 0.02 mM Pro); Delonix regia, Parkinsonia aculeata [Norris 1972]
- 73 °C (50% loss of ATP-diphosphate exchange activity after 5 min, in presence of 0.002 mM ATP); Phaseolus vulgaris [Norris 1972]
- 78 °C (50% loss of ATP-diphosphate exchange activity after 5 min, in presence of 0.002 mM ATP + 0.02 mM Pro); Phaseolus vulgaris [Norris 1972]
- 90 °C (pH 6-7.8, 30 min, enzyme retains considerable activity); Thermus aquaticus [Rivera 1984]
- 95 °C (pH 6-7.8, 30 min, unstable); Thermus aquaticus [Rivera 1984]

Stability:
- above 60°C, little protection by bovine serum albumin and glycerol; Phaseolus vulgaris [Norris 1973b]
- at pH 6.5, 0.01 mM Mg2+ stabilizes against thermal inactivation; Delonix regia [Norris 1973b]
- at pH 8, in absence of Mg2+, ATP does not protect against thermal inactivation; Phaseolus vulgaris, Delonix regia [Norris 1973b]
- ATP, Pro and several Pro analogues prevent inactivation at 0°C; Phaseolus vulgaris, Delonix regia [Norris 1974]
- bovine serum albumin and glycerol partially protect against thermal denaturation at 45°C and 50°C respectively; Phaseolus vulgaris, Delonix regia [Norris 1973b]
- furan and tetrahydrothiophen, only in presence of ATP protect against thermal inactivation; Phaseolus vulgaris, Delonix regia [Norris 1973b]
- inclusion of a polyol together with the sulfhydryl-reducing reagent appears to synergistically enhance the stability on storage at 2°C; Phaseolus vulgaris, Delonix regia [Norris 1974]
- L-azetidine-2-carboxylic acid, cis(exo)-3,4-methano-L-proline, 3,4-dehydro-DL-proline, L-thiazolidine-4-carboxylic acid, N-methylglycine, N-methyl-L-alanine or trans-3-hydroxy-L-proline protect against inactivation at 70°C and 40°C; Phaseolus vulgaris, Delonix regia [Norris 1972]
- mercaptoethanol or DTT stabilizes against heat inactivation; Delonix regia [Norris 1973b]
- photoinactivation in presence of methylene blue or rose bengal. Pro or several imino analogues protect, ATP is ineffective. In absence of methylene blue the enzyme is stable to light; Phaseolus vulgaris [Norris 1973a]
- Pro or ATP markedly stabilizes against heat inactivation; Phaseolus vulgaris, Delonix regia, Parkinsonia aculeata [Norris 1973b, Norris 1972]
- rapid and reversible photoinactivation in absence of methylene blue. ATP or Pro protects; Delonix regia [Norris 1974]
- several analogues of Pro protect against thermal inactivation; Phaseolus vulgaris, Delonix regia [Norris 1973b, Norris 1972]
- the time taken for 4 M urea to reduced the activity by 50% is increased in presence of 15% glycerol from 0.7 min to 7 min and from 0.3 min to 1.5 min for the Phaseolus and Delonix enzymes respectively; Phaseolus vulgaris, Delonix regia [Norris 1974]

Storage:
- -20°C, pH 6.8, 40% v/v glycerol, enzyme concentrated by ultrafiltration; Thermus aquaticus [Rivera 1984]
- 0.1 M Tris-maleate KOH buffer, pH 7.0, about 80% loss of activity in ATP-diphosphate exchange; Delonix regia [Norris 1974]
- 0.1 M Tris-maleate KOH buffer, pH 8.0, about 85% loss of activity in ATP-diphosphate exchange; Delonix regia [Norris 1974]

Crystal structure:
- complexed with ATP and L-proline or halofuginone, hanging drop vapor diffusion method, using 0.1 M sodium cacodylate, 1.0 M sodium citrate dibasic trihydrate pH 6.5; Homo sapiens [Son 2013]
- crystal structure analysis; Thermus thermophilus [Jacquin-Becker 2002]
- enzyme complexed with 2 different tRNAPro isoacceptors, 2 weeks, 32% saturated ammonium sulfate, X-ray diffraction structure determination at 2.8-3.1 A resolution, superior quality crystal are obtained within 5-6 months by slowly precipitation and growth, crystal packing analysis; Thermus thermophilus [Yaremchuk 2000a]
- hanging drop vapor diffusion method, using 0.1 M Bis-Tris (pH 6.5), 2 % (v/v) Tacsimate (pH 5.0), and 12% (w/v) polyethylene glycol 3350; Plasmodium falciparum [Jain 2015]
- native enzyme or enzyme complexed with L-proline, tRNAPro isoacceptors, ATP-Mn2+, prolyl-adenylate intermediate, or prolyl-adenylate analogue Pro-AMS, preparation by soaking of native enzyme crystals in ligand solutions, X-ray diffraction structure determination at 2.85-3.0 A resolution; Thermus thermophilus [Yaremchuk 2001]
- purified free enzyme or complexed with 3 tRNAPro isoacceptors, precipitant is 32% ammonium sulfate at pH 7.5, X-ray diffraction structure determination at 3.5 A resolution, and analysis; Thermus thermophilus [Cusack 1998]
- purified recombinant His-tagged wild-type and selenomethionine-labeled enzymes, hanging drop vapour diffusion method, mixing of protein solution containing 5 mg/ml with an equal volume of the reservoir solution containing 0.1 M citric acid, pH 5.5, 15%-17% PEG 3000, cryoprotection by 20% ethylene glycol, for PrsRp-adenylate analog complex cocrystals, the enzyme is mixed first with 500 nM ProAMS or 100 nM CysAMS, and then with an equal volume of a solution containing 0.1 M citric acid, pH 5.5, 10%-11% PEG 3000, 15%-20% ethylene glycol, X-ray diffraction structure determination and analysis at 2.9 A resolution; Rhodopseudomonas palustris [Crepin 2006]
- recombinant selenomethionine-labelled enzyme, expressed in Escherichia coli; Aeropyrum pernix [Murayama 2005]
- sitting drop vapor diffusion method, using 10% (w/v) PEG-800, 20% (v/v) ethylene glycol, 0.1 M MES/imidazole, pH 6.5, and 0.03 M each sodium fluoride, sodium bromide, and sodium iodide; Plasmodium falciparum [Hewitt 2017]
- sitting drop vapor diffusion method, using 28% (w/v) PEG 3350, 0.2 M magnesium chloride, 0.1 M Tris-HCl pH 7.8, at 4°C; Giardia intestinalis [Larson 2012]
- vapour diffusion method, equal volumes of 3.8 mg/ml protein solution and precipitant solution containing 20 mM Tris, pH 7.5, 5 mM 2-mercaptoethanol, 50-250 mM MgCl2, 20°C, X-ray diffraction structure determination at 2.55-3.1 A, and analysis; Methanothermobacter thermautotrophicus [Kamtekar 2003]
- vapour-diffusion method, protein solution is mixed with an equal volume of well solution containing 0.2 M ammonium sulfate, 20-30% PEG 4000, 5 mM 2-mercaptoethanol, 0.1 M sodium acetate, pH 4.5, 12-25°C, a few days, X-ray diffraction structure determination at 3.2 A resolution, and analysis; Methanocaldococcus jannaschii [Kamtekar 2003]
- X-ray diffraction structure determination at 2.43-2.85 A of crystals formed by the free enzyme or the enzyme complexed with tRNAPro; Thermus thermophilus [Yaremchuk 2000b]

Cloning:
- expressed in Escherichia coli; Giardia intestinalis, Homo sapiens [Larson 2012, Keller 2012]
- expressed in Escherichia coli BL21(DE3) cells; Escherichia coli [Kumar 2012]
- expressed in Escherichia coli BL21(DE3)Star cells; Enterococcus faecalis [Boyarshin 2017]
- expressed in Escherichia coli BL21-(DE3)R3 Rosetta cells; Plasmodium falciparum [Hewitt 2017]
- expressed in Escherichia coli BL21-Codon Plus (DE3) cells; Arabidopsis thaliana [Lee 2016b]
- expressed in Escherichia coli BL21-CodonPlus (DE3) cells and HEK-293T cells; Mus musculus [Lee 2016a]
- expressed in Escherichia coli Rosetta 2 (DE3) pLysS cells; Homo sapiens [Son 2013]
- expressed in Escherichia coli SG13009 (pREP4) cells; Escherichia coli [Sanford 2012, Johnson 2013, Bartholow 2014]
- expression as His-tagged enzyme in Escherichia coli; Methanothermobacter thermautotrophicus [Kamtekar 2003]
- expression in Escherichia coli; Methanococcus maripaludis, Thermus thermophilus [Stathopoulos 2001b, Feng 2002]
- expression of C-terminally His-tagged, full-length EPRS; Homo sapiens [Jia 2008]
- expression of His-tagged enzyme in Escherichia coli strain BL21(DE3); Rhodopseudomonas palustris [Crepin 2006]
- expression of ProRS and leucyl-tRNA synthetase, LeuRS, in a Saccharomyces cerevisiae two-hybrid system, expression of His6-tagged ProRS in Escherichia coli strain BL21(DE3); Methanothermobacter thermautotrophicus [Praetorius-Ibba 2007]
- expression of the enzyme in Escherichia coli strain M15; Enterococcus faecalis [Crepin 2006]
- expression of the His-tagged enzyme in Escherichia coli BL21(DE3); Methanocaldococcus jannaschii [Burke 2001]
- gene EPRS, quantitative PCR-based expression analysis; Mus musculus [Young 2016]
- gene proS, DNA and amino acid sequence determination and analysis, sequence comparisons, recombinant expression in conditional expression strains of Mycobacterium smegmatis strain mc2155 from pAZI9452 vector; Mycolicibacterium smegmatis [Ravishankar 2016]
- gene proS, expression in Escherichia coli strain BL21(DE3); Methanothermobacter thermautotrophicus, Methanocaldococcus jannaschii [Hati 2006]
- gene proS, expression in Escherichia coli strain SG13009; Methanococcus maripaludis [Hati 2006]
- gene proS, overexpression in Escherichia coli; Methanocaldococcus jannaschii [Jacquin-Becker 2002]
- gene proS, overexpression of His-tagged wild-type ProRS and truncation mutant ScDELTA183; Saccharomyces cerevisiae [Hati 2006]
- gene proS, overexpression of wild-type and mutant His-tagged ProRS; Escherichia coli [Hati 2006]
- heterologous archaeal prolyl-tRNA/prolyl-tRNA synthase pair, Archaeoglobus fulgidus tRNAPro (AftRNAPro)/Pyrococcus horikoshii ProRS (PhProRS), for UAA mutagenesis in Escherichia coli; Pyrococcus horikoshii [Chatterjee 2012]
- overexpressed in Escherichia coli; Giardia intestinalis [Bunjun 2000]
- overexpression of wild-type and C-terminally truncated enzymes as His-tagged proteins in Escherichia coli; Methanocaldococcus jannaschii [Ambrogelly 2002]
- quantitative real-time PCR enzyme expression analysis, recombinant expression of tagged wild-type and mutant enzymes in Escherichia coli strain Escherichia coli BL21-CodonPlus (DE3)-RIPL; Homo sapiens, Mus musculus [Lee 2016a]
- recombinant His-tagged wild-type and mutants from overexpressing Escherichia coli BL21; Methanocaldococcus jannaschii [Stathopoulos 2001a]

References:
[Ogata 1991] Ogata, K.; Kurahashi, A.; Tanaka, S.; Ohsue, H.; Terao, K. Occurence of 5SrRNA in high molecular weight complexes of aminoacyl-tRNA synthetases in a rat liver supernatant (1991), J. Biochem., 110, 1030-1036.
[Walker 1983] Walker, E.J.; Treacy, G.B.; Jeffrey, P.D. Molecular weights of mitochondrial and cytoplasmic aminoacyl-tRNA synthetases of beef liver and their complexes (1983), Biochemistry, 22, 1934-1941.
[Norcum 1989] Norcum, M.T. Isolation and electron microscopic characterization of the high molecular mass aminoacyl-tRNA synthetase complex from murine erythroleukemia cells (1989), J. Biol. Chem., 264, 15043-15051.
[Kerjan 1992] Kerjan, P.; Triconnet, M.; Waller, J.P. Mammalian prolyl-tRNA synthetase corresponds to the approximately 150 kDa subunit of the high-Mr aminoacyl-tRNA synthetase complex (1992), Biochimie, 74, 195-205.
[Ting 1992] Ting, S.M.; Bogner, P.; Dignam, J.D. Isolation of prolyl-tRNA synthetase as a free form and as a form associated with glutamyl-tRNA synthetase (1992), J. Biol. Chem., 267, 17701-17709.
[Rivera 1984] Rivera, J.A.; Wang, Q.S.; Wong, J.T.F. A highly thermostable proline:tRNA ligase from Thermus aquaticus. Purification and enzyme-tRNA recognition at elevated temperatures (1984), Can. J. Biochem. Cell Biol., 62, 507-515.
[Norris 1974] Norris, R.D.; Fowden, L. Cold-lability of prolyl-tRNA synthetase from higher plants (1974), Phytochemistry, 13, 1677-1687.
[Norris 1973a] Norris, R.D.; Fowden, L. Pro-tRNA synthetase from Phaseolus aureus and Delonix regia (1973), Phytochemistry, 12, 2829-2841.
[Norris 1973b] Norris, R.D.; Fowden, L. A Comparison of the thermal stability and substrate binding constants of prolyl-tRNA synthetase from Phaseolus aureus and Delonix regia (1973), Phytochemistry, 12, 2109-2121.
[Norris 1972] Norris, R.D.; Fowden, L. Substrate discrimination by prolyl-tRNA synthetase from various higher plants (1972), Phytochemistry, 11, 2921-2935.
[Norton 1964] Norton, S.J. Purification and properties of the prolyl RNA synthetase of Escherichia coli (1964), Arch. Biochem. Biophys., 106, 147-152.
[Peterson 1965] Peterson, P.J.; Fowden, L. Purification, properties and comparative specificities of the enzyme prolyl-transfer ribonucleic acid synthetase from Phaseolus aureus and Polygonatum multiflorum (1965), Biochem. J., 97, 112-124.
[Yaremchuk 2000a] Yaremchuk, A.; Kriklivyi, I.; Cusack, S.; Tukalo, M. Improved crystals of Thermus thermophilus prolyl-tRNA synthetase complexed with cognate tRNA obtained by crystallization from precipitate (2000), Acta Crystallogr. Sect. D, 56, 197-199.
[Stathopoulos 2001a] Stathopoulos, C.; Jacquin-Becker, C.; Becker, H.D.; Li, T.; Ambrogelly, A.; Longman, R.; Soll, D. Methanococcus jannaschii prolyl-cysteinyl-tRNA synthetase possesses overlapping amino acid binding sites (2001), Biochemistry, 40, 46-52.
[Yaremchuk 2000b] Yaremchuk, A.; Cusack, S.; Tukalo, M. Crystal structure of a eukaryote/archaeon-like protyl-tRNA synthetase and its complex with tRNAPro(CGG) (2000), EMBO J., 19, 4745-4758.
[Jacquin-Becker 2002] Jacquin-Becker, C.; Ahel, I.; Ambrogelly, A.; Ruan, B.; Soll, D.; Stathopoulos, C. Cysteinyl-tRNA formation and prolyl-tRNA synthetase (2002), FEBS Lett., 514, 34-36.
[Norcum 1999] Norcum, M.T.; Dignam, J.D. Immunoelectron microscopic localization of glutamyl-/prolyl-tRNA synthetase within the eukaryotic multisynthetase complex (1999), J. Biol. Chem., 274, 12205-12208.
[Nathanson 2000] Nathanson, L.; Deutscher, M.P. Active aminoacyl-tRNA synthetases are present in nuclei as a high molecular weight multienzyme complex (2000), J. Biol. Chem., 275, 31559-31562.
[Burke 2001] Burke, B.; Lipman, R.S.A.; Shiba, K.; Musier-Forsyth, K.; Hou, Y.M. Divergent adaptation of tRNA recognition by Methanococcus jannaschii prolyl-tRNA synthetase (2001), J. Biol. Chem., 276, 20286-20291.
[Beuning 2001] Beuning, P.J.; Musier-Forsyth, K. Species-specific differences in amino acid editing by class II prolyl-tRNA synthetase (2001), J. Biol. Chem., 276, 30779-30785.
[Ahel 2002] Ahel, I.; Stathopoulos, C.; Ambrogelly, A.; Sauerwald, A.; Toogood, H.; Hartsch, T.; Soll, D. Cysteine activation is an inherent in vitro property of prolyl-tRNA synthetases (2002), J. Biol. Chem., 277, 34743-34748.
[Ambrogelly 2002] Ambrogelly, A.; Ahel, I.; Polycarpo, C.; Bunjun-Srihari, S.; Krett, B.; Jacquin-Becker, C.; Ruan, B.; Kohrer, C.; Stathopoulos, C.; RajBhandary, U.L.; Soll, D. Methanocaldococcus jannaschii prolyl-tRNA synthetase charges tRNA(Pro) with cysteine (2002), J. Biol. Chem., 277, 34749-34754.
[Yaremchuk 2001] Yaremchuk, A.; Tukalo, M.; Grotli, M.; Cusack, S. A succession of substrate induced conformational changes ensures the amino acid specificity of Thermus thermophilus prolyl-tRNA synthetase: comparison with histidyl-tRNA synthetase (2001), J. Mol. Biol., 309, 989-1002.
[Kamtekar 2003] Kamtekar, S.; Kennedy, W.D.; Wang, J.; Stathopoulos, C.; Soll, D.; Steitz, T.A. The structural basis of cysteine aminoacylation of tRNAPro by prolyl-tRNA synthetases (2003), Proc. Natl. Acad. Sci. USA, 100, 1673-1678.
[Stathopoulos 2001b] Stathopoulos, C.; Kim, W.; Li, T.; Anderson, I.; Deutsch, B.; Palioura, S.; Whitman, W.; Soll, D. Cysteinyl-tRNA synthetase is not essential for viability of the archaeon Methanococcus maripaludis (2001), Proc. Natl. Acad. Sci. USA, 98, 14292-14297.
[Cusack 1998] Cusack, S.; Yaremchuk, A.; Krikliviy, I.; Tukalo, M. tRNAPro anticodon recognition by Thermus thermophilus prolyl-tRNA synthetase (1998), Structure, 6, 101-108.
[Murayama 2005] Murayama, K.; Kato-Murayama, M.; Katsura, K.; Uchikubo-Kamo, T.; Yamaguchi-Hirafuji, M.; Kawazoe, M.; Akasaka, R.; Hanawa-Suetsugu, K.; Hori-Takemoto, C.; Terada, T.; Shirouzu, M.; Yokoyama, S. Structure of a putative trans-editing enzyme for prolyl-tRNA synthetase from Aeropyrum pernix K1 at 1.7 A resolution (2005), Acta Crystallogr. Sect. F, 61, 26-29.
[Sampath 2004] Sampath, P.; Mazumder, B.; Seshadri, V.; Gerber, C.A.; Chavatte, L.; Kinter, M.; Ting, S.M.; Dignam, J.D.; Kim, S.; Driscoll, D.M.; Fox, P.L. Noncanonical function of glutamyl-prolyl-tRNA synthetase: Gene-specific silencing of translation (2004), Cell, 119, 195-208.
[Ambrogelly 2005] Ambrogelly, A.; Kamtekar, S.; Stathopoulos, C.; Kennedy, D.; Soll, D. Asymmetric behavior of archaeal prolyl-tRNA synthetase (2005), FEBS Lett., 579, 6017-6022.
[Praetorius-Ibba 2005] Praetorius-Ibba, M.; Rogers, T.E.; Samson, R.; Kelman, Z.; Ibba, M. Association between Archaeal prolyl- and leucyl-tRNA synthetases enhances tRNA(Pro) aminoacylation (2005), J. Biol. Chem., 280, 26099-26104.
[An 2005] An, S.; Musier-Forsyth, K. Cys-tRNA(Pro) editing by Haemophilus influenzae YbaK via a novel synthetase.YbaK.tRNA ternary complex (2005), J. Biol. Chem., 280, 34465-34472.
[Hati 2006] Hati, S.; Ziervogel, B.; Sternjohn, J.; Wong, F.C.; Nagan, M.C.; Rosen, A.E.; Siliciano, P.G.; Chihade, J.W.; Musier-Forsyth, K. Pre-transfer editing by class II prolyl-tRNA synthetase: role of aminoacylation active site in 'selective release' of noncognate amino acids (2006), J. Biol. Chem., 281, 27862-27872.
[Praetorius-Ibba 2007] Praetorius-Ibba, M.; Hausmann, C.D.; Paras, M.; Rogers, T.E.; Ibba, M. Functional association between three archaeal aminoacyl-tRNA synthetases (2007), J. Biol. Chem., 282, 3680-3687.
[Zhang 2006] Zhang, C.M.; Perona, J.J.; Ryu, K.; Francklyn, C.; Hou, Y.M. Distinct kinetic mechanisms of the two classes of aminoacyl-tRNA synthetases (2006), J. Mol. Biol., 361, 300-311.
[Crepin 2006] Crepin, T.; Yaremchuk, A.; Tukalo, M.; Cusack, S. Structures of two bacterial prolyl-tRNA synthetases with and without a cis-editing domain (2006), Structure, 14, 1511-1525.
[Splan 2008] Splan, K.E.; Ignatov, M.E.; Musier-Forsyth, K. Transfer RNA modulates the editing mechanism used by class II prolyl-tRNA synthetase (2008), J. Biol. Chem., 283, 7128-7134.
[Jia 2008] Jia, J.; Arif, A.; Ray, P.S.; Fox, P.L. WHEP domains direct noncanonical function of glutamyl-prolyl tRNA synthetase in translational control of gene expression (2008), Mol. Cell, 29, 679-690.
[An 2008] An, S.; Barany, G.; Musier-Forsyth, K. Evolution of acceptor stem tRNA recognition by class II prolyl-tRNA synthetase (2008), Nucleic Acids Res., 36, 2514-2521.
[Chatterjee 2012] Chatterjee, A.; Xiao, H.; Schultz, P.G. Evolution of multiple, mutually orthogonal prolyl-tRNA synthetase/tRNA pairs for unnatural amino acid mutagenesis in Escherichia coli (2012), Proc. Natl. Acad. Sci. USA, 109, 14841-14846.
[Larson 2012] Larson, E.T.; Kim, J.E.; Napuli, A.J.; Verlinde, C.L.; Fan, E.; Zucker, F.H.; Van Voorhis, W.C.; Buckner, F.S.; Hol, W.G.; Merritt, E.A. Structure of the prolyl-tRNA synthetase from the eukaryotic pathogen Giardia lamblia (2012), Acta Crystallogr. Sect. D, 68, 1194-1200.
[Son 2013] Son, J.; Lee, E.H.; Park, M.; Kim, J.H.; Kim, J.; Kim, S.; Jeon, Y.H.; Hwang, K.Y. Conformational changes in human prolyl-tRNA synthetase upon binding of the substrates proline and ATP and the inhibitor halofuginone (2013), Acta Crystallogr. Sect. D, 69, 2136-2145.
[Sanford 2012] Sanford, B.; Cao, B.; Johnson, J.M.; Zimmerman, K.; Strom, A.M.; Mueller, R.M.; Bhattacharyya, S.; Musier-Forsyth, K.; Hati, S. Role of coupled dynamics in the catalytic activity of prokaryotic-like prolyl-tRNA synthetases (2012), Biochemistry, 51, 2146-2156.
[Johnson 2013] Johnson, J.M.; Sanford, B.L.; Strom, A.M.; Tadayon, S.N.; Lehman, B.P.; Zirbes, A.M.; Bhattacharyya, S.; Musier-Forsyth, K.; Hati, S. Multiple pathways promote dynamical coupling between catalytic domains in Escherichia coli prolyl-tRNA synthetase (2013), Biochemistry, 52, 4399-4412.
[Bartholow 2014] Bartholow, T.G.; Sanford, B.L.; Cao, B.; Schmit, H.L.; Johnson, J.M.; Meitzner, J.; Bhattacharyya, S.; Musier-Forsyth, K.; Hati, S. Strictly conserved lysine of prolyl-tRNA synthetase editing domain facilitates binding and positioning of misacylated tRNAPro (2014), Biochemistry, 53, 1059-1068.
[Feng 2002] Feng, L.; Stathopoulos, C.; Ahel, I.; Mitra, A.; Tumbula-Hansen, D., Hartsch, T.; Söll, D. Aminoacyl-tRNA formation in the extreme thermophile Thermus thermophilus (2002), Extremophiles, 6, 167-174.
[Kumar 2012] Kumar, S.; Das, M.; Hadad, C.M.; Musier-Forsyth, K. Substrate specificity of bacterial prolyl-tRNA synthetase editing domain is controlled by a tunable hydrophobic pocket (2012), J. Biol. Chem., 287, 3175-3184.
[Lipman 2002a] Lipman, R.S.; Wang, J.; Sowers, K.R.; Hou, Y.M. Prevention of mis-aminoacylation of a dual-specificity aminoacyl-tRNA synthetase (2002), J. Mol. Biol., 315, 943-999.
[Keller 2012] Keller, T.L.; Zocco, D.; Sundrud, M.S.; Hendrick, M.; Edenius, M.; Yum, J.; Kim, Y.J.; Lee, H.K.; Cortese, J.F.; Wirth, D.F.; Dignam, J.D.; Rao, A.; Yeo, C.Y.; Mazitschek, R.; Whitman, M. Halofuginone and other febrifugine derivatives inhibit prolyl-tRNA synthetase (2012), Nat. Chem. Biol., 8, 311-317.
[Bunjun 2000] Bunjun, S.; Stathopoulos, C.; Graham, D.; Min, B.; Kitabatake, M.; Wang, A.L.; Wang, C.C.; Vivarès, C.P.; Weiss, L.M.; Söll, D. A dual-specificity aminoacyl-tRNA synthetase in the deep-rooted eukaryote Giardia lamblia (2000), Proc. Natl. Acad. Sci. USA, 97, 12997-13002.
[Hewitt 2017] Hewitt, S.N.; Dranow, D.M.; Horst, B.G.; Abendroth, J.A.; Forte, B.; Hallyburton, I.; Jansen, C.; Baragana, B.; Choi, R.; Rivas, K.L.; Hulverson, M.A.; Dumais, M.; Edwards, T.E.; Lorimer, D.D.; Fairlamb, A.H.; Gray, D.W.; Read, K.D.; Lehane, A.M.; Kirk, K.; Myler, P.J.; Wernimont, A.; Walpole, C.; Stacy, R.; Bar, B.a.r.r. Biochemical and Structural characterization of selective allosteric inhibitors of the Plasmodium falciparum drug target, prolyl-tRNA-synthetase (2017), ACS Infect. Dis., 3, 34-44 .
[Adachi 2017] Adachi, R.; Okada, K.; Skene, R.; Ogawa, K.; Miwa, M.; Tsuchinaga, K.; Ohkubo, S.; Henta, T.; Kawamoto, T. Discovery of a novel prolyl-tRNA synthetase inhibitor and elucidation of its binding mode to the ATP site in complex with L-proline (2017), Biochem. Biophys. Res. Commun., 488, 393-399 .
[Young 2016] Young, S.K.; Baird, T.D.; Wek, R.C. Translation regulation of the glutamyl-prolyl-tRNA synthetase gene EPRS through bypass of upstream open reading frames with noncanonical initiation codons (2016), J. Biol. Chem., 291, 10824-10835 .
[Boyarshin 2017] Boyarshin, K.S.; Priss, A.E.; Rayevskiy, A.V.; Ilchenko, M.M.; Dubey, I.Y.; Kriklivyi, I.A.; Yaremchuk, A.D.; Tukalo, M.A. A new mechanism of post-transfer editing by aminoacyl-tRNA synthetases catalysis of hydrolytic reaction by bacterial-type prolyl-tRNA synthetase (2017), J. Biomol. Struct. Dyn., 35, 669-682 .
[Jain 2014] Jain, V.; Kikuchi, H.; Oshima, Y.; Sharma, A.; Yogavel, M. Structural and functional analysis of the anti-malarial drug target prolyl-tRNA synthetase (2014), J. Struct. Funct. Genomics, 15, 181-190 .
[Lee 2016a] Lee, E.Y.; Lee, H.C.; Kim, H.K.; Jang, S.Y.; Park, S.J.; Kim, Y.H.; Kim, J.H.; Hwang, J.; Kim, J.H.; Kim, T.H.; Arif, A.; Kim, S.Y.; Choi, Y.K.; Lee, C.; Lee, C.H.; Jung, J.U.; Fox, P.L.; Kim, S.; Lee, J.S.; Kim, M.H. Infection-specific phosphorylation of glutamyl-prolyl tRNA synthetase induces antiviral immunity (2016), Nat. Immunol., 17, 1252-1262 .
[Lee 2016b] Lee, J.; Joshi, N.; Pasini, R.; Dobson, R.C.; Allison, J.; Leustek, T. Inhibition of Arabidopsis growth by the allelopathic compound azetidine-2-carboxylate is due to the low amino acid specificity of cytosolic prolyl-tRNA synthetase (2016), Plant J., 88, 236-246 .
[Ravishankar 2016] Ravishankar, S.; Ambady, A.; Swetha, R.G.; Anbarasu, A.; Ramaiah, S.; Sambandamurthy, V.K. Essentiality assessment of cysteinyl and lysyl-tRNA synthetases of Mycobacterium smegmatis (2016), PLoS ONE, 11, e0147188 .
[Jain 2015] Jain, V.; Yogavel, M.; Oshima, Y.; Kikuchi, H.; Touquet, B.; Hakimi, M.A.; Sharma, A. Structure of prolyl-tRNA synthetase-halofuginone complex provides basis for development of drugs against malaria and toxoplasmosis (2015), Structure, 23, 819-829 .